Protoheme biosynthesis in Bacillus subtilis (strain 168)

Class: Porphyrin-containing compound metabolism

Member: Coproporphyrinogen III oxidase, gene cgoX (BSU10140), UniProt P32397, EC 1.3.3.15
  coproporphyrinogen III + 3 O2 => coproporphyrin III + 3 H2O2 [RHEA:43436] PMID:7928957, PMID:8288631, PMID:9217019, PMID:9784236
  Cofactors: FAD
  Regulation: Only weakly inhibited by acifluorfen, in contrast to eukaryotic family members (PubMed:19944166, PubMed:8288631, PubMed:9784236). Weakly inhibited by methylacifluorfen (PubMed:9784236). Bilirubin, biliverdin and hemin are all competitive inhibitors (PubMed:9784236).
  Location: Cytoplasm. Cell membrane; Peripheral membrane protein
  Function: Involved in coproporphyrin-dependent heme b biosynthesis (PubMed:7928957, PubMed:9217019). Catalyzes the oxidation of coproporphyrinogen III to coproporphyrin III (PubMed:7928957, PubMed:8288631, PubMed:9217019, PubMed:9784236). Can also oxidize protoporphyrinogen IX to protoporphyrin-IX (PubMed:19944166, PubMed:7928957, PubMed:8288631, PubMed:9217019, PubMed:9784236). The specific activity for the oxidation of coproporphyrinogen III is much higher than that for the oxidation of protoporphyrinogen IX (PubMed:7928957, PubMed:9217019). Can also oxidize mesoporphyrinogen IX, but not uroporphyrinogen III (PubMed:7928957, PubMed:8288631, PubMed:9784236).
  Evidence for the pathway: experimental (PMID:1459957, PMID:7928957, PMID:25711532)
Member: Coproheme decarboxylase, gene chdC (BSU37670), UniProt P39645, EC 1.3.98.5
  Fe-coproporphyrin III + 2 H2O2 + 2 H(+) => heme b + 2 CO2 + 4 H2O [RHEA:56516]
  Fe-coproporphyrin III + H2O2 + H(+) => harderoheme III + CO2 + 2 H2O [RHEA:57940]
  harderoheme III + H2O2 + H(+) => heme b + CO2 + 2 H2O [RHEA:57944]
  Cofactors: Fe-coproporphyrin III
  Function: Involved in coproporphyrin-dependent heme b biosynthesis (PubMed:25646457). Catalyzes the decarboxylation of Fe-coproporphyrin III (coproheme) to heme b (protoheme IX), the last step of the pathway (By similarity). The reaction occurs in a stepwise manner with a three-propionate harderoheme intermediate (By similarity).
  Evidence for the pathway: experimental (PMID:20543190, PMID:25646457, PMID:25711532)
Member: Coproporphyrin III ferrochelatase, gene cpfC (BSU10130), UniProt P32396, EC 4.99.1.9
  coproporphyrin III + Fe(2+) => Fe-coproporphyrin III + 2 H(+) [RHEA:49572] PMID:25646457, PMID:25908396
  Regulation: Stimulated by Mg(2+) (PubMed:12761666). Inhibited by Cd(2+) (PubMed:12761666). Inhibited by N-methylmesoporphyrin (N-MeMP) and 2,4-disulfonic acid deuteroporphyrin IX (dSDP) (PubMed:10704318, PubMed:16140324, PubMed:18423489).
  Location: Cytoplasm
  Evidence for the pathway: experimental (PMID:1459957, PMID:25646457, PMID:8119288, PMID:25711532)
